porphyran degradation

Organisms with evidence: Zobellia galactanivorans
Source: MetaCyc

Identifier: PWY-6815
Pathway class: Polysaccharide Degradation
Expected taxonomic range: Bacteria

Steps:
1. a porphyran + H2O => α-L-galactopyranose-6-sulfate-(1,3)-β-D-galactose + a neoagaro-oligosaccharide (EC 3.2.1.178; RXN-12422)
   enzyme: β-porphyranase [Zobellia galactanivorans], encoded by porA (zobellia_2600), porB (zobellia_1017)
2. an agarose + H2O => neoagarotetraose + neoagarobiose (EC 3.2.1.81; RXN-12423)
   enzyme: β-agarase [Zobellia galactanivorans], encoded by agaB (zobellia_3573)
3. neoagarobiose + H2O => 3,6-anhydro-α-L-galactopyranose + D-galactopyranose (EC 3.2.1.159; RXN-12426)
   enzyme: neoagarobiose 1,3-α-3,6-anhydro-L-galactosidase [Zobellia galactanivorans], encoded by ahgA (F0V1E3); cofactors: Zn2+
4. an agarose + H2O => neoagarotetraose + neoagarohexaose (EC 3.2.1.81; RXN-12424)
   enzyme: β-agarase [Zobellia galactanivorans], encoded by agaA (zobellia_4203)
   follows step 1
5. neoagarotetraose + H2O => 3,6-anhydro-α-L-galactopyranose + agarotriose (EC 3.2.1.159; RXN-12427)
   enzyme: neoagarotetraose 1,3-α-3,6-anhydro-L-galactosidase [Zobellia galactanivorans], encoded by ahgA (F0V1E3)
   follows step 2
6. neoagarohexaose + H2O => 3,6-anhydro-α-L-galactopyranose + agaropentaose (EC 3.2.1.159; RXN-12429)
   enzyme: neoagarohexaose 1,3-α-3,6-anhydro-L-galactosidase [Zobellia galactanivorans], encoded by ahgA (F0V1E3)
   follows step 4

Genes (5): porA, porB, agaB, ahgA, agaA
